MNXR144018: RXN-4314.c

Reaction: alpha-D-ribofuranose 5-phosphate + trans-zeatin = 2 H(+) + 9-ribosyl-trans-zeatin 5'-phosphate + H2O
Mass and charge balanced.
Compounds:
- alpha-D-ribofuranose 5-phosphate (MNXM1363910; chebi:18189), C5H11O8P, charge 0, SMILES O=P(O)(O)OC[C@H]1O[C@H](O)[C@H](O)[C@@H]1O
- trans-zeatin (MNXM1371472; chebi:16522), C10H13N5O, charge 0, SMILES C/C(=C\CNC1=NC=NC2=C1N=CN2)CO
- H(+) (MNXM1; mnx:PROTON), H, charge 1, SMILES [H+]
- 9-ribosyl-trans-zeatin 5'-phosphate (MNXM3375; chebi:87947), C15H20N5O8P, charge -2, SMILES C/C(=C\CNC1=NC=NC2=C1N=CN2[C@@H]1O[C@H](COP(=O)([O-])[O-])[C@@H](O)[C@H]1O)CO
- H2O (WATER; mnx:WATER), H2O, charge 0, SMILES [H]O[H]
EC numbers: 3.2.2.n1 (cytokinin riboside 5'-monophosphate phosphoribohydrolase)

The same reaction in each source database:
- MetaCyc RXN-4314: trans-zeatin riboside monophosphate + H2O => trans-zeatin + D-ribofuranose 5-phosphate
- Rhea 48564: 9-ribosyl-trans-zeatin 5'-phosphate + H2O = trans-zeatin + D-ribose 5-phosphate
- ModelSEED rxn23925 (RXN-4314.c; RXN26F-4): H2O + trans-Zeatin riboside monophosphate = ribose-5-phosphate + Zeatin
- ModelSEED rxn28814 (RXN26F-4.c; RXN26F-4): H2O + trans-Zeatin riboside monophosphate = ribose-5-phosphate + Zeatin
